EC 3.2.2.10: pyrimidine-5'-nucleotide nucleosidase (BRENDA)
Reaction: A pyrimidine 5'-nucleotide + H2O = D-ribose 5-phosphate + a pyrimidine base
Class: Hydrolases > Glycosylases > Hydrolysing N-glycosyl compounds
Synonyms: pyrimidine nucleotide N-ribosidase
KEGG pathways: Pyrimidine metabolism
MetaCyc pathways: arginomycin biosynthesis; blasticidin S biosynthesis

Protein in Streptomyces virginiae: studied in [Imada 1967a, Imada 1967b]
Natural substrates and products in Streptomyces virginiae: pyrimidine 5'-nucleotides + H2O -> ? [Imada 1967a]
Substrates and products in Streptomyces virginiae: 5'-CMP + H2O -> cytosine + ribose 5-phosphate [Imada 1967a]; 5'-deoxy CMP + H2O -> cytosine + deoxyribose 5-phosphate [Imada 1967a]; 5'-deoxy TMP + H2O -> thymine + deoxyribose 5-phosphate [Imada 1967a]; 5'-deoxy UMP + H2O -> uracil + deoxyribose 5-phosphate [Imada 1967a]; 5'-UMP + H2O => uracil + ribose 5-phosphate [Imada 1967a]
Metals and ions in Streptomyces virginiae: Ca2+ [Imada 1967a]
Inhibitors (-) in Streptomyces virginiae: Ag+ [Imada 1967a]; Cd2+ [Imada 1967a]; Cr3+ [Imada 1967a]; Cu2+ [Imada 1967a]; EDTA [Imada 1967a]; Hg2+ [Imada 1967a]; KCN [Imada 1967a]; p-chloromercuribenzoate [Imada 1967a]; Zn2+ [Imada 1967a]
KM in Streptomyces virginiae: 6.95 mM for 5'-UMP [Imada 1967a]
Specific activity in Streptomyces virginiae: 2.5 µmol/min/mg [Imada 1967a]
pH optimum in Streptomyces virginiae: 7 (pyrimidine nucleotides) [Imada 1967a]; 6-7 (5'-UMP) [Imada 1967b]
Temperature optimum in Streptomyces virginiae: 55 °C (5'-UMP) [Imada 1967b]
pH stability in Streptomyces virginiae: 5.5-8.8 [Imada 1967a]
Storage in Streptomyces virginiae: -4°C, 2 months [Imada 1967a]

Protein in Streptomyces virginiae IFO 3729: studied in [Imada 1967a, Imada 1967b]
Substrates and products in Streptomyces virginiae IFO 3729: 5'-CMP + H2O -> cytosine + ribose 5-phosphate [Imada 1967a]; 5'-deoxy CMP + H2O -> cytosine + deoxyribose 5-phosphate [Imada 1967a]; 5'-deoxy TMP + H2O -> thymine + deoxyribose 5-phosphate [Imada 1967a]; 5'-deoxy UMP + H2O -> uracil + deoxyribose 5-phosphate [Imada 1967a]; 5'-UMP + H2O => uracil + ribose 5-phosphate [Imada 1967a]

Protein in Neisseria meningitidis: studied in [Jyssum 1989]
Substrates and products in Neisseria meningitidis: 5'-UMP + H2O => uracil + ribose 5-phosphate [Jyssum 1989]
Metals and ions in Neisseria meningitidis: Ca2+ (stabilizes) [Jyssum 1989]
pH optimum in Neisseria meningitidis: 8 (5'-UMP) [Jyssum 1989]

Protein in Neurospora crassa: studied in [Bankel 1976]
Substrates and products in Neurospora crassa: ribosylthymine + H2O -> ? [Bankel 1976]
KM in Neurospora crassa: 0.2 mM for ribosylthymine [Bankel 1976]
pH optimum in Neurospora crassa: 7.5 (ribosylthymine) [Bankel 1976]

Protein in Homo sapiens: studied in [Lestas 1986]
Source tissue in Homo sapiens: erythrocyte from fetal blood [Lestas 1986]

Protein in Alcaligenes faecalis / Alcaligenes faecalis AKU 0101: AKU 0101 [Sakai 1976]

Protein in Pseudomonas sp.: studied in [Sakai 1976]

References:
[Jyssum 1989] Jyssum, S. Pyrimidine 5-nucleosidase in Neisseria meningitidis. An enzyme specific for uridine 5-monophosphate (1989), APMIS, 97, 343-346.
[Lestas 1986] Lestas, A.N.; Nicolaides, K.H.; Rodeck, C.H.; Bellingham, A.J. Normal levels of ATP, total nucleotides and activities of three enzymes related to nucleotide metabolism in fetal erythrocytes (1986), Br. J. Haematol., 63, 471-476.
[Sakai 1976] Sakai, T.; Yu, T.; Omata, S. Distribution of enzymes related to cytidine degradation in bacteria (1976), Agric. Biol. Chem., 40, 1893-1895.
[Bankel 1976] Bankel, L.; Lindstedt, G.; Lindstedt, S. On the metabolic role of thymidine 2'-hydroxylase (thymidine, 2-oxoglutarate: Oxygen oxidoreductase, EC 1.14.11.3) in Neurospora crassa (1976), FEBS Lett., 71, 147-153.
[Imada 1967a] Imada, A. Degradation of pyrimidine nucleotides by enzyme systems of Streptomyces. II. Pyrimidine 5'-nucleotide phophoribo (deoxyribo) hydrolase of Streptomyces virginiae (1967), J. Gen. Appl. Microbiol., 13, 267-278.
[Imada 1967b] Imada, A.; Kuno, M.; Igarasi, S. Degradation of pyrimidine nucleotides by enzyme systems of Streptomyces. I. Ribose-5-phosphate formation from pyrimidine nucleotides (1967), J. Gen. Appl. Microbiol., 13, 255-265.